A human gene variant entry

Variations
- mutations; OmimVar: 602696

Networks
- Double-strand break repair (nt06506)
- DNA replication (nt06509)

Diseases
- Meier-Gorlin syndrome (H01889)

The variant described above: MCM5 mutation
KEGG variant 4174v1, Homo sapiens
Type: Loss of function
Gene: MCM5  minichromosome maintenance complex component 5

References
- Vetro A et al. MCM5: a new actor in the link between DNA replication and Meier-Gorlin syndrome. Eur J Hum Genet 25:646-650 (2017) PMID:28198391
